Pathway figure: Regulation of developmental responses to nitrogen starvation by the UPR
Paper: The unfolded protein response represses nitrogen-starvation induced developmental differentiation in yeast. Martin Schröder, et al. Genes Dev. 2000 Dec 1;14(23):2962-2975. PMC317105, F7

Caption: (A) Regulation of developmental responses to nitrogen starvation by the UPR. The carbon source and the presence or absence of a nitrogen source are shown in the left column. The right column shows how the UPR regulates the two developmental programs of diploid cells under each condition. The outcome is shown in bold letters in a box. Arrows stand for activating pathways, blunt-ended lines for inhibitory pathways. For discussion see text. (B) Model of a nitrogen-sensing pathway including translation and protein unfolding in the ER.
